ZIC2 (Zic family member 2)
Signalling relations curated in SPIKE. Organism: Homo sapiens.

Downstream: ZIC2 regulates (effect not stated) DRD1 by transcription regulation [Hwang 2001, PMID 11390978]
Downstream: ZIC2 regulates (effect not stated) APOE by transcription regulation [Salero 2001, PMID 11038359]
Interacts with: GLI1 [PMID 11238441]; UBC [PMID 18363970]; PRKDC [PMID 18097573]; RNF180 [PMID 18363970]; GLI2 [PMID 11238441]; GLI3 [PMID 11238441]